N-(deoxyguanosin-8-yl)-2-amino-1-methyl-6-phenylimidazo(4,5-b)pyridine
Homo sapiens, Comparative Toxicogenomics Database, MeSH C078255

N-(deoxyguanosin-8-yl)-2-amino-1-methyl-6-phenylimidazo(4,5-b)pyridine affects the activity of protein:
- POLH, POLK (PMID 19628463)

Interactions in context:
- [2-amino-1-methyl-6-phenylimidazo(4,5-b)pyridine results in increased abundance of N-(deoxyguanosin-8-yl)-2-amino-1-methyl-6-phenylimidazo(4,5-b)pyridine] which results in increased mutagenesis of HPRT1 gene (PMID 7728948)
